One subsystem of Moore2023 - Gloeocapsopsis dulcis model  (BioModels MODEL2303050001), a genome-scale metabolic model of Gloeocapsopsis dulcis: 2 reactions.
The model assigns no subsystems; reactions are grouped by the KEGG pathway of their KEGG reaction, so a group may be only a fragment of its pathway.

reaction | equation | compartment | EC | gene rule | PMID
L-Glutamate:tRNA(Glu) ligase (AMP-forming) | ATP + L-Glutamate + tRNA-Glu -> PPi + AMP + H+ + L-Glutamyl-tRNA-Glu | cytosol | 6.1.1.24, 6.1.1.17 | - | -
L-Proline:tRNA(Pro) ligase (AMP-forming) | ATP + L-Proline + tRNA(Pro) -> PPi + AMP + 2 H+ + L-Prolyl-tRNA(Pro) | cytosol | 6.1.1.15 | - | -

Subsystem: Aminoacyl-tRNA biosynthesis